Complex: Axin1-Dvl1-Gsk3b-Frat1 complex
Organism: Mus musculus
Source: CORUM 5.0

Subunits:
Axin1
Dvl1
Frat1
Gsk3b